Regulated entity: H2BC9
Type: protein
Organism: Homo sapiens
Identifier: Q93079
Protein name: Histone H2B type 1-H

Curated causal relations that act on it:
- SLBP (Histone RNA hairpin-binding protein) increases the expression of H2BC9 by translation regulation.
  Evidence (PMID 19155325; Homo sapiens, U2-OS cell): Synthesis of mature histone mRNA requires only a single processing reaction: an endonucleolytic cleavage between a conserved stem-loop and a purine-rich downstream element to form the 3' end. The stem-loop binding protein (SLBP) is required for processing, and following processing, histone mRNA is transported to the cytoplasm, where SLBP participates in translation of the histone mRNA We used radiolabeled probes generated by PCR targeting the open reading frame (ORF) to detect histones H2A, H2B, H3, H4, and H1 and used 7SK snRNA as a loading control (Fig. 2A). The abundance of histone H2A, H2B, H3, and H4 mRNAs is reduced to 37% to 70% of control levels in the SLBP knockdown cells when compared to the C2 control.
- MSL acetyltransferase (complex: MSL1, MSL3, KAT8, MSL2) down-regulates the activity of H2BC9 by monoubiquitination at Lys35 (KKRKRSRkESYSVYV).
  Evidence (PMID 21726816; Homo sapiens): MSL1/2 ubiquitylates histone H2B on K 34. Importantly, only mono-ubiquitylation of H2B by MSL1/2 was detected in cells (data not shown), suggesting that MSL1/2, like RNF20/RNF40, was mainly a mono-ubiquitylase under physiological conditions.the MOF-MSL complex functions to promote both H4 K16ac and H2B K34ub. H2B K34ub, in turn, promotes H2B K120ub, H3 K4me3 and K79me2 to facilitate transcription elongation.